Reaction: CO2 (MNXM13) = 2,4-dichloro-3-oxoadipate(2-) (MNXM34512)
Not balanced or not checked.
Compounds:
- CO2 (MNXM13; chebi:16526), CO2, charge 0, SMILES O=C=O
- 2,4-dichloro-3-oxoadipate(2-) (MNXM34512; chebi:19345), C6H4Cl2O5, charge -2, SMILES O=C([O-])CC(Cl)C(=O)C(Cl)C(=O)[O-]

The same reaction in each source database:
- KEGG: 2,4-Dichloro-3-oxoadipate <=> CO2
- ModelSEED: 2,4-Dichloro-3-oxoadipate = CO2

Names: R09139

Source identifiers: KEGG R09139, ModelSEED rxn16001
MetaNetX MNXR112576
